References for The Synthetic Self-assembled 2-hydroxy-N1,N3-diarylisophthalamide (SSHI) Family (TC 1.D.174)

Davis, J.T., P.A. Gale, and R. Quesada. (2020). Advances in anion transport and supramolecular medicinal chemistry. Chem Soc Rev. [Epub: Ahead of Print]
Debnath, M., S. Chakraborty, Y.P. Kumar, R. Chaudhuri, B. Jana, and J. Dash. (2020). Ionophore constructed from non-covalent assembly of a G-quadruplex and liponucleoside transports K-ion across biological membranes. Nat Commun 11: 469.
Kaucher, M.S., W.A. Harrell, Jr, and J.T. Davis. (2006). A unimolecular G-quadruplex that functions as a synthetic transmembrane Na+ transporter. J. Am. Chem. Soc. 128: 38-39.
Malla, J.A., M. Ahmad, and P. Talukdar. (2021). Molecular Self-Assembly as a Tool to Construct Transmembrane Supramolecular Ion Channels. Chem Rec. [Epub: Ahead of Print]
Malla, J.A., R.M. Umesh, A. Vijay, A. Mukherjee, M. Lahiri, and P. Talukdar. (2020). Apoptosis-inducing activity of a fluorescent barrel-rosette M/Cl channel. Chem Sci 11: 2420-2428.
Zheng, S.P., Y.H. Li, J.J. Jiang, A. van der Lee, D. Dumitrescu, and M. Barboiu. (2019). Self-Assembled Columnar Triazole Quartets: An Example of Synergistic Hydrogen-Bonding/Anion-π Interactions. Angew Chem Int Ed Engl 58: 12037-12042.